Reaction: 1000 1gDNA2 (MNXM1091664) = 32.1206892402595 dATP (MNXM286) + 14.9639357905951 dGTP (MNXM344) + 17.0583463748374 dCTP (MNXM360) + 33.4615949297594 dTTP (MNXM394)
Not balanced or not checked.

The same reaction in each source database:
- BiGG: 1gDNA2 = 0.0321206892402595 DATP C10H12N5O12P3 + 0.0170583463748374 DCTP C9H12N3O13P3 + 0.0149639357905951 DGTP C10H12N5O13P3 + 0.0334615949297594 DTTP C10H13N2O14P3

Names: BIOMASS DNA 1

Source identifiers: BiGG BIOMASS_DNA_1
MetaNetX MNXR154871
